Lipid (cpd11852) in ModelSEED biochemistry

KEGG C01356

Formed in:
- 2 GSH + Lipid hydroperoxide <=> 2 H2O + Oxidized glutathione + Lipid (rxn06330, EC 1.11.1.12)
- Lipid [outside] <=> Lipid [inside] (rxn29317)
- Glycerol-3-phosphate + 3 18 Carbon Fatty Acid Chain <=> Phosphate + Lipid (rxn33897)